# NDUFA12 (NADH:ubiquinone oxidoreductase subunit A12)

Organism: Homo sapiens
Source: PhosphoSitePlus regulatory sites

Modified sites with a known effect (2):
- T120 phosphorylation: HKFNVTGtPEQYVPY | domain NDUFA12 | function: activity, induced | process: cell cycle regulation | note: increases mitochondrial respiration for G/2M transition | PMID 24746669
- T142 phosphorylation: QEWIPPStPYK____ | function: activity, induced | process: cell cycle regulation | note: increases mitochondrial respiration for G/2M transition | PMID 24746669

Protein type: EC 1.6.5.3; EC 1.6.99.3; Mitochondrial; Oxidoreductase
UniProt: Q9UI09
